MetaCyc pathway: fusicoccin A biosynthesis

8 reactions in ModelSEED biochemistry, ordered through shared intermediates.

1. rxn01486 | trans,trans-Farnesyl-diphosphate:isopentenyl-diphosphate farnesyltranstransferase | Isopentenyldiphosphate + Farnesyldiphosphate => PPi + Geranylgeranyl diphosphate | EC 2.5.1.29
2. rxn15987 | Geranylgeranyl diphosphate-lyase (fusicocca-2,10(14)-diene-forming) | Geranylgeranyl diphosphate => PPi + Fusicocca-2,10(14)-diene | EC 4.2.3.43
3. rxn46669 | unnamed reaction | Fusicocca-2,10(14)-diene => fusicocca-2,10(14)-diene-8beta,16-diol
4. rxn45567 | unnamed reaction | O2 + 2-Oxoglutarate + fusicocca-2,10(14)-diene-8beta,16-diol => H2O + CO2 + Succinate + 8beta-hydroxyfusicocca-1,10(14)-diene-16-al
5. rxn43308 | 8beta-hydroxyfusicocca-1,10(14)-dien-16-al reductase | H+ + NADH-P-OR-NOP + 8beta-hydroxyfusicocca-1,10(14)-diene-16-al <=> NAD-P-OR-NOP + fusicocca-1,10(14)-diene-8beta,16-diol
6. rxn46218 | unnamed reaction | fusicocca-1,10(14)-diene-8beta,16-diol => fusicoccin P
7. rxn44427 | fusicoccin P dimethylallyltransferase | DMAPP + fusicoccin P <=> PPi + diterpene glucoside
8. rxn22184 | RXN-11844.c | diterpene glucoside => diterpene glycoside

Classes: Diterpenoid Biosynthesis; Terpenoid Biosynthesis; Secondary Metabolite Biosynthesis

Contains: geranylgeranyl diphosphate biosynthesis